microRNA: hsa-miR-6730-5p
Species: Homo sapiens
Database: miRTarBase
Content: experimentally tested microRNA to target interactions; genes are those of the organism named

Weak evidence from HITS-CLIP, PMID 19536157 (2):
- AHCY (adenosylhomocysteinase)
- CIAO1 (cytosolic iron-sulfur assembly component 1)

Weak evidence from HITS-CLIP, PMID 23313552 (2):
- MIDN (midnolin)
- SCD (stearoyl-CoA desaturase)

Weak evidence from HITS-CLIP, PMID 23824327 (6):
- BAHD1 (bromo adjacent homology domain containing 1)
- FAM169BP (family with sequence similarity 169 member B, pseudogene)
- INAVA (innate immunity activator)
- LINS1 (lines homolog 1)
- VPS18 (VPS18 core subunit of CORVET and HOPS complexes)
- ZMAT3 (zinc finger matrin-type 3)

Weak evidence from PAR-CLIP, PMID 20371350 (7):
FZD9, PLD5, SMDT1, ZNF284, GRWD1, TSHZ1, ARID1A

Weak evidence from PAR-CLIP, PMID 21572407 (11):
ANAPC16, ARHGAP11A, FAM222B, POLDIP3, RAB4A, RNF157, SERTAD3, SNAP47, SUPT7L, TWF1, VPS4B

Weak evidence from PAR-CLIP, PMID 22012620 (5):
- SRARP (steroid receptor associated and regulated protein)
- SNRNP48 (small nuclear ribonucleoprotein U11/U12 subunit 48)
- LRRC41 (leucine rich repeat containing 41)
- FRK (fyn related Src family tyrosine kinase)
- SOD2 (superoxide dismutase 2)

Weak evidence from PAR-CLIP, PMID 22100165 (6):
EIF6, MLLT1, MOB1B, NRIP3, TMEM167A, TRIM25

Weak evidence from PAR-CLIP, PMID 22291592 (2):
- DDX39A (DExD-box helicase 39A)
- MAP1LC3B (microtubule associated protein 1 light chain 3 beta)

Weak evidence from PAR-CLIP, PMID 23446348 (7):
ZNF83 ARPP19 C11orf58 IFNAR2 VMA22 PRDM2 CCDC149

Weak evidence from PAR-CLIP, PMID 23592263 (26):
- PXK (PX domain containing serine/threonine kinase like)
- UBFD1 (ubiquitin family domain containing 1)
- PAX5 (paired box 5)
- CTDNEP1 (CTD nuclear envelope phosphatase 1)
- BRPF1 (bromodomain and PHD finger containing 1)
- NUFIP2 (nuclear FMR1 interacting protein 2)
- KCNA5 (potassium voltage-gated channel subfamily A member 5)
- CARD10 (caspase recruitment domain family member 10)
- RAB2B (RAB2B, member RAS oncogene family)
- LTBP2 (latent transforming growth factor beta binding protein 2)
- SDC4 (syndecan 4)
- FYTTD1 (forty-two-three domain containing 1)
- ALG8 (ALG8 alpha-1,3-glucosyltransferase)
- PKM (pyruvate kinase M1/2)
- FAAH (fatty acid amide hydrolase)
- RPS27A (ribosomal protein S27a)
- SRPRB (SRP receptor subunit beta)
- RAB15 (RAB15, member RAS oncogene family)
- CRY2 (cryptochrome circadian regulator 2)
- POFUT3 (protein O-fucosyltransferase 3)
- TPM3 (tropomyosin 3)
- DNAJC8 (DnaJ heat shock protein family (Hsp40) member C8)
- SLC16A1 (solute carrier family 16 member 1)
- RAB5C (RAB5C, member RAS oncogene family)
- KLHDC3 (kelch domain containing 3)
- ZNF827 (zinc finger protein 827)

Weak evidence from PAR-CLIP, PMID 24398324 (3):
- ZNF281 (zinc finger protein 281)
- TJAP1 (tight junction associated protein 1)
- C6orf120 (chromosome 6 open reading frame 120)

Weak evidence from PAR-CLIP, PMID 26701625 (14):
- AKT1S1 (AKT1 substrate 1)
- BCL2L2-PABPN1 (BCL2L2-PABPN1 readthrough)
- C8orf58 (chromosome 8 open reading frame 58)
- CASTOR2 (cytosolic arginine sensor for mTORC1 subunit 2)
- GATAD2A (GATA zinc finger domain containing 2A)
- LRRC59 (leucine rich repeat containing 59)
- MLF2 (myeloid leukemia factor 2)
- NUCB1 (nucleobindin 1)
- PABPN1 (poly(A) binding protein nuclear 1)
- STK4 (serine/threonine kinase 4)
- TMEM51 (transmembrane protein 51)
- TNFRSF10B (TNF receptor superfamily member 10b)
- UBC (ubiquitin C)
- ZFAND3 (zinc finger AN1-type containing 3)

Weak evidence from PAR-CLIP, PMID 27292025 (2):
- ABHD12 (abhydrolase domain containing 12, lysophospholipase)
- PDGFB (platelet derived growth factor subunit B)
